AMP biosynthesis via salvage pathway in Shigella flexneri

Class: Purine metabolism

Sub-pathway: AMP from ADP
Step 1 of 1: Adenylate kinase, gene adk (SF0419), UniProt Q83M40, EC 2.7.4.3
  AMP + ATP = 2 ADP [RHEA:12973]
  Location: Cytoplasm
  Function: Catalyzes the reversible transfer of the terminal phosphate group between ATP and AMP. Plays an important role in cellular energy homeostasis and in adenine nucleotide metabolism.
  Evidence for the pathway: by sequence model

Sub-pathway: AMP from adenine
Step 1 of 1: Adenine phosphoribosyltransferase, gene apt (SF0414), UniProt Q83M42, EC 2.4.2.7
  AMP + diphosphate = 5-phospho-alpha-D-ribose 1-diphosphate + adenine [RHEA:16609]
  Location: Cytoplasm
  Function: Catalyzes a salvage reaction resulting in the formation of AMP, that is energically less costly than de novo synthesis.
  Evidence for the pathway: by sequence model
